Glycan degradation in Akkermansia muciniphila (strain ATCC BAA-835 / DSM 22959 / JCM 33894 / BCRC 81048 / CCUG 64013 / CIP 107961 / Muc)

Class: Glycan degradation

Member: Beta-N-acetylhexosaminidase Amuc_0868, gene Amuc_0868, UniProt B2UQG6, EC 3.2.1.52, 3.2.1.53
  Hydrolysis of terminal non-reducing N-acetyl-D-hexosamine residues in N-acetyl-beta-D-hexosaminides. PMID:32819592
  Hydrolysis of terminal non-reducing N-acetyl-D-galactosamine residues in N-acetyl-beta-D-galactosaminides. PMID:38684911
  a beta-D-GalNAc-(1->3)-alpha-D-Gal-(1->3)-[alpha-L-Fuc-(1->2)]-beta-D-Gal-(1->4)-beta-D-GlcNAc derivative + H2O => an alpha-D-Gal-(1->3)-[alpha-L-Fuc-(1->2)]-beta-D-Gal-(1->4)-beta-D-GlcNAc derivative + N-acetyl-D-galactosamine [RHEA:82815] PMID:38684911
  Regulation: Inhibited strongly by Cu(2+), Zn(2+), Cd(2+) and Ni(2+) ions. No effect on activity with Na(+), Li(+), K(+), Ca(2+), Mg(2+) or Mn(2+) ions.
  Function: Potentially capable of cleaving the specific glycoside linkages in the process of mucin degradation in human intestinal tract (Probable). Hydrolyzes chromogenic substrates pNP-beta-GlcNAc with high activity and pNP-beta-GalNAc to a lesser extent, but not pNP-beta-glucose or pNP-beta-galactose (PubMed:32819592). May cleave terminal beta-(1,3)-linked GalNAc residues from extended B antigens (ExtB) on mucin O-linked glycans enabling bacteria to colonize nutritive niches in the host's gut.
  Evidence for the pathway: curator inference (PMID:38684911)
Member: Alpha-(1,3)-galactosidase B, gene glaB (Amuc_0480), UniProt B2UNU8, EC 3.2.1.n1, 3.2.1.n2, 3.2.1.22
  Hydrolysis of terminal, non-reducing branched (1->3)-alpha-D-galactosidic residues, producing free D-galactose.
  Hydrolysis of terminal, non-reducing linear (1->3)-alpha-D-galactosidic residues, producing free D-galactose.
  Hydrolysis of terminal, non-reducing alpha-D-galactose residues in alpha-D-galactosides, including galactose oligosaccharides, galactomannans and galactolipids.
  an alpha-D-Gal-(1->3)-[alpha-L-Fuc-(1->2)]-beta-D-Gal-(1->4)-beta-D-GlcNAc derivative + H2O => an alpha-L-Fuc-(1->2)-beta-D-Gal-(1->3)-beta-D-GlcNAc derivative + D-galactose [RHEA:82819] PMID:38684911
  Evidence for the pathway: curator inference (PMID:38684911)
